DEGS1: pathway-derived functional interactions
Reactome functional interaction network. Organism: Homo sapiens.

DEGS1 acts on [catalysis] CYB5B.